Schematic summary of the results
p75 Neurotrophin Receptor Signaling Activates Sterol Regulatory Element-binding Protein-2 in Hepatocyte Cells via p38 Mitogen-activated Protein Kinase and Caspase-3. Dan Duc Pham, et al. J Biol Chem. 2016 May 13;291(20):10747-10758. PMC4865921, F9

Schematic summary of the results. Stimulation of p75NTR with pro-NGF or NGF activates p38 MAPK signaling in the hepatocytes resulting in caspase-3 activation in the membrane fraction. Caspase-3 in turn cleaves SREBP2 with the subsequent release of the amino-terminal part of SREBP2 activating LDLR gene expression. The increased of LDLR levels results in an enhanced cellular uptake of LDL particles. Caspase-2 plays a role in the regulation LDLR expression by binding pro-caspase-3 in the cell and probably by localizing it to the membrane. In addition NF-κB signaling is activated by pro-NGF in these cells that promotes cell survival. The precise molecular events controlling the dual signaling of p75NTR in these cells warrant further studies. The neurotrophin-induced pathway for SREBP2 and LDLR regulation described here may be particularly activated during inflammation and tissue trauma and contribute to metabolic disorders.

Automatic matches of the figure's words to Homo sapiens gene names (unchecked): NGF, CASP2, CASP3, LDLR
